Drug group: Clebopride
KEGG drug group DG00059

Class:
* Neuropsychiatric agent
* DG01478 Dopamine antagonist
* DG01474 Dopamine D2-receptor antagonist
* Gastrointestinal agent
* DG01763 Propulsive
* DG01762 Antiemetic
* DG01783 Benzamide type antiemetic

Members:
* Clebopride (USAN)  Clebopride malate (JP18)
